A compound

Properties:
* Formula: C12H10S2
* Exact mass: 218.0224
* Mol weight: 218.3378

Name of this compound: 4,4'-Biphenyldithiol
KEGG compound C14569
Also called: 4,4'-Dimercaptobiphenyl; 4,4'-Thiobiphenyl

Cross-references:
* CAS: 6954-27-4
* PubChem: 17395569
* ChEBI: 34363
* NIKKAJI: J265.994H
